Organism: Shigella flexneri serotype 5b (strain 8401)

Member: Glycerol-3-phosphate dehydrogenase [NAD(P)+], gene gpsA (SFV_3923), UniProt Q0SYD4, EC 1.1.1.94
  dihydroxyacetone phosphate + NADH + H(+) => sn-glycerol 3-phosphate + NAD(+) [RHEA:11092]
  dihydroxyacetone phosphate + NADPH + H(+) => sn-glycerol 3-phosphate + NADP(+) [RHEA:11096]
  Location: Cytoplasm
  Evidence for the pathway: by sequence model

Pathway: glycerophospholipid metabolism (membrane lipid metabolism) in Shigella flexneri serotype 5b (strain 8401).
